MNXR156402: Excretion of 6-beta-OH-gliclazide into hepatic vein

Reaction: 6-beta-OH-gliclazide [side 1] = 6-beta-OH-gliclazide [side 2]
Mass and charge balanced. Transport between compartments.
Compounds:
- 6-beta-OH-gliclazide (MNXM118435; biggM:6bhglz), C15H21N3O4S, charge 0, SMILES CC1=CC=C(S(=O)(=O)NC(=O)NN2CC3CCC(O)C3C2)C=C1

The same reaction in each source database:
- BiGG 6BHGLZitr: 6-beta-OH-gliclazide [cytosol] = 6-beta-OH-gliclazide [endoplasmic reticulum]
- BiGG 6BHGLZtev (Excretion of 6-beta-OH-gliclazide into hepatic vein): 6-beta-OH-gliclazide [extracellular] = 6-beta-OH-gliclazide [cytosol]
- BiGG EX_6bhglz_e (Exchange reaction for 6-beta-OH-gliclazide in hepatic vein): 6-beta-OH-gliclazide [model boundary] = 6-beta-OH-gliclazide [extracellular]
- VMH 6BHGLZitr: 6-beta-OH-gliclazide [endoplasmic reticulum] => 6-beta-OH-gliclazide [cytosol]
- VMH 6BHGLZte: 6-beta-OH-gliclazide [cytosol] => 6-beta-OH-gliclazide [extracellular]
- VMH 6BHGLZtepp: 6-beta-OH-gliclazide [cytosol] => 6-beta-OH-gliclazide [periplasm]
- VMH 6BHGLZtev: 6-beta-OH-gliclazide [cytosol] => 6-beta-OH-gliclazide [extracellular]
- VMH 6BHGLZtex: 6-beta-OH-gliclazide [extracellular] => 6-beta-OH-gliclazide [periplasm]
